A compound

[Properties]
Formula: C5H10BO7
Exact mass: 193.0520
Mol weight: 192.94

[Pathways]
ABC transporters (map02010)
Two-component system (map02020)
Quorum sensing (map02024)
Biofilm formation - Vibrio cholerae (map05111)

Name of this compound: AI-2
KEGG compound C16421
Also called: Autoinducer 2

[Cross-references]
PubChem: 47205719
PDB-CCD: AI2[PDBj]
NIKKAJI: J1.691.576I
